L-lysine + ATP + H(+) = L-lysyl-5'-AMP + diphosphate
Rhea reaction RHEA:78615

Left side:
- L-lysine [L-lysinium(1+)]: CHEBI:32551; formula C6H15N2O2, charge 1; SMILES [NH3+]CCCC[C@H]([NH3+])C(=O)[O-]
- ATP [ATP(4−)]: CHEBI:30616; formula C10H12N5O13P3, charge -4; SMILES Nc1ncnc2c1ncn2[C@@H]1O[C@H](COP(=O)([O-])OP(=O)([O-])OP(=O)([O-])[O-])[C@@H](O)[C@H]1O
- H(+) [hydron]: CHEBI:15378; formula H, charge 1; SMILES [H+]
Right side:
- L-lysyl-5'-AMP [L-lysyl-5'-AMP(1+)]: CHEBI:176581; formula C16H27N7O8P, charge 1; SMILES Nc1ncnc2c1ncn2[C@@H]1O[C@H](COP(=O)([O-])OC(=O)[C@@H]([NH3+])CCCC[NH3+])[C@@H](O)[C@H]1O
- diphosphate [diphosphate(3−)]: CHEBI:33019; formula HO7P2, charge -3; SMILES O=P([O-])([O-])OP(=O)([O-])O
Reaction SMILES (left to right): [NH3+]CCCC[C@H]([NH3+])C(=O)[O-].NC1=NC=NC2=C1N=CN2[C@@H]1O[C@H](COP(=O)([O-])OP(=O)([O-])OP(=O)([O-])[O-])[C@@H](O)[C@H]1O.[H+]>>NC1=NC=NC2=C1N=CN2[C@@H]1O[C@H](COP(=O)([O-])OC(=O)[C@@H]([NH3+])CCCC[NH3+])[C@@H](O)[C@H]1O.O=P([O-])([O-])OP(=O)([O-])O
Status: approved, chemically balanced.
Cross-references: EcoCyc RXN-22679; MetaCyc RXN-22679; KEGG R13535
Comment: RHEA:78615 part of RHEA:20792 RHEA:78615 part of RHEA:34935 RHEA:78615 part of RHEA:82147

Enzymes curated in Swiss-Prot (3 proteins, 3 organisms):
- Streptomyces coeruleorubidus: scoA, Isonitrile lipopeptide synthase (P0DX16; physiological direction left-to-right; experimental; PMID:28634299)
- Mycobacterium marinum (strain ATCC BAA-535 / M): mmaA, Isonitrile lipopeptide synthase (B2HKL9; physiological direction left-to-right; curator inference; PMID:28634299)
- Mycobacterium tuberculosis (strain ATCC 25618 / H37Rv): nrp, Isonitrile lipopeptide synthase (Q10896; physiological direction left-to-right; by similarity)

Literature: PMID:23159739
